A drug

## Properties
  Formula: C442H554N169O326P45[C2H4O]2n
  Type: RNA aptamer

## Efficacy
  Antineoplastic

## Targets
  CXCL12

## Pathways of the targets
  Cytokine-cytokine receptor interaction (hsa04060)
  Chemokine signaling pathway (hsa04062)
  Leukocyte transendothelial migration (hsa04670)

The drug described above: Olaptesed pegol (INN)
KEGG drug D12655

## Classification
  Target-based classification of drugs > Signaling molecules and receptors > Cytokines > Chemokines > CXCL12

## Comment
  Treatment of chronic lymphocytic leukemia

## Cross-references
  CAS: 1390628-22-4
  PubChem: 497621068
  » Japanese version   » Back
